Protein: Irf2 (interferon regulatory factor 2)
Organism: Mus musculus
Source: PhosphoSitePlus regulatory sites
Protein type: DNA-binding; Transcription factor
UniProt: P23906

Modified sites with a known effect (1):
- Y109 phosphorylation: GNNAFRVyRMLPLSE | domain IRF | function: molecular association, regulation | process: transcription, induced | protein binding: IRF8 (induced); PU.1 (induced); IRF2 (induced) | PMID 17200120
